TMEM55A, transmembrane protein 55A (Homo sapiens)

Lipid-related gene in the LIPID MAPS Proteome Database (LMP003907). Gene ID 55529. UniProt Q8N4L2.

Synonyms: -
Alternate names: type 2 phosphatidylinositol 4,5-bisphosphate 4-phosphatase; ptdIns-4,5-P2 4-Ptase II; type 2 PtdIns-4,5-P2 4-Ptase; PtdIns-4,5-P(2) 4-phosphatase type II; type II phosphatidylinositol 4,5-bisphosphate 4-phosphatase
Map Location: 8q21.3
EC Number: 3.1.3.78
Summary: TMEM55A catalyzes the degradation of phosphatidylinositol 4,5-bisphosphate (PtdIns-4,5-P2) by removing the 4-phosphate (Ungewickell et al., 2005 [PubMed 16365287]).[supplied by OMIM, Mar 2008]
Catalytic Activity: 1-phosphatidyl-1D-myo-inositol 4,5- bisphosphate + H(2)O = 1-phosphatidyl-1D-myo-inositol 5-phosphate + phosphate.
Catalytic Activity: 1-phosphatidyl-myo-inositol 4,5-bisphosphate + H(2)O = 1-phosphatidyl-1D-myo-inositol 5-phosphate + phosphate.
Function: Catalyzes the hydrolysis of the 4-position phosphate of phosphatidylinositol 4,5-bisphosphate. Does not hydrolyze phosphatidylinositol 3,4,5-trisphosphate, phosphatidylinositol 3,4-bisphosphate, inositol 3,5-bisphosphate, inositol 3,4- bisphosphate, phosphatidylinositol 5-monophosphate, phosphatidylinositol 4-monophosphate and phosphatidylinositol 3- monophosphate.
Subcellular Location: Late endosome membrane ; Multi-pass membrane protein . Lysosome membrane ; Multi-pass membrane protein .
Tissue Specificity: Ubiquitous.
BioCyc pathways: 3-phosphoinositide degradation; D-myo-inositol-5-phosphate metabolism; superpathway of inositol phosphate compounds
GO function: hydrolase activity (IEA)
GO component: endosome (IEA); integral component of membrane (IEA); lysosome (IEA)
Domains: Transmembrane_protein_55A/B